CBSS-320388.3.peg.3759 (SEED subsystem)

Functional roles, each with the reactions it catalyses.

5'-methylthioadenosine nucleosidase (EC 3.2.2.16)
  H2O + S-Adenosyl-homocysteine <=> Adenine + S-Ribosylhomocysteine (rxn00143)
  H2O + 5-Methylthioadenosine <=> Adenine + 5-Methylthio-D-ribose (rxn01021)
S-adenosylhomocysteine nucleosidase (EC 3.2.2.9)
  H2O + S-Adenosyl-homocysteine <=> Adenine + S-Ribosylhomocysteine (rxn00143)
  H2O + 5-Methylthioadenosine <=> Adenine + 5-Methylthio-D-ribose (rxn01021)
Phytoene synthase (EC 2.5.1.32)
  2 Geranylgeranyl diphosphate => PPi + Prephytoene diphosphate (rxn01489)
  Prephytoene diphosphate <=> PPi + 15-cis-Phytoene (rxn02945)
  Prephytoene diphosphate <=> PPi + Phytoene (rxn05031)

Class: Clustering-based subsystems > Carotenoid biosynthesis